Network: TSH-DUOX2-TG signaling pathway
KEGG network element N00793, Homo sapiens
Type: Reference

Definition:
TSHB -> TSHR -> GNAQ -> PLCB -> (Ca2+,DAG) -> PKC -> DUOX2 -> H2O2 -> TG

Steps:
1) TSHB activates TSHR.
2) TSHR activates GNAQ.
3) GNAQ activates PLCB (PLCB1, PLCB2, PLCB3, PLCB4).
4) PLCB leads to (Ca2+,DAG) (Calcium cation, Diacylglycerol).
5) (Ca2+,DAG) activates PKC (PRKCA, PRKCB, PRKCG).
6) PKC activates DUOX2.
7) DUOX2 leads to H2O2 (Hydrogen peroxide).
8) H2O2 activates TG.

Metabolites:
- Calcium cation (C00076)
- Diacylglycerol (C00165)
- Hydrogen peroxide (C00027)

Genes:
- TSHB; thyroid stimulating hormone subunit beta (GeneID 7252)
- TSHR; thyroid stimulating hormone receptor (GeneID 7253)
- GNAQ; G protein subunit alpha q (GeneID 2776)
- PLCB1; phospholipase C beta 1 (GeneID 23236)
- PLCB2; phospholipase C beta 2 (GeneID 5330)
- PLCB3; phospholipase C beta 3 (GeneID 5331)
- PLCB4; phospholipase C beta 4 (GeneID 5332)
- PRKCA; protein kinase C alpha (GeneID 5578)
- PRKCB; protein kinase C beta (GeneID 5579)
- PRKCG; protein kinase C gamma (GeneID 5582)
- DUOX2; dual oxidase 2 (GeneID 50506)
- TG; thyroglobulin (GeneID 7038)

Network maps:
- TRH-TSH-TH signaling (nt06322)

Pathways:
- Thyroid hormone synthesis (hsa04918)

References:
- Ohye H and Sugawara M. Dual oxidase, hydrogen peroxide and thyroid diseases. Exp Biol Med (Maywood) 235:424-33 (2010) doi:10.1258/ebm.2009.009241
- Massart C et al. Cell biology of H2O2 generation in the thyroid: investigation of the control of dual oxidases (DUOX) activity in intact ex vivo thyroid tissue and cell lines. Mol Cell Endocrinol 343:32-44 (2011) doi:10.1016/j.mce.2011.05.047
- Gillam MP and Kopp P. Genetic defects in thyroid hormone synthesis. Curr Opin Pediatr 13:364-72 (2001) doi:10.1097/00008480-200108000-00014
